Yersinia infection
KEGG reference pathway map05135
Class: Human Diseases > Infectious disease: bacterial

Pathogenic Yersinia injects virulent Yersinia outer proteins (Yops) into the host cell through a type three secretion system (T3SS) to express its pathogenicity. Through inactivation of small GTPases by YopT protease, YopE GTPase-activating protein, and YpkA/YopO sequestration of GDP-bound small GTPases, Yersinia prevents its uptake by phagocytic cells and disrupts the actin cytoskeleton. YopH phosphatase shuts down phagocytosis by dephosphorylating key host proteins as well as suppresses T cell activation. Yersinia induces macrophage pyroptosis via YopB/YopD activation of canonical and noncanonical inflammasomes and YopT/YopE-mediated activation of pyrin. These effects are counteracted by YopK and YopM. YopP/J is a member of an ubiquitin-like protein cysteine protease family and simultaneously targets signaling components of the MAPK and NF-kappaB signaling pathways following activation of Toll-like receptor4 to inhibit production of proinflammatory cytokines.

Interactions and regulation:
- Key: -> activation, -| inhibition, => induced expression, =| repressed expression, --- binding, -+- dissociation, ..> indirect effect, -/- lost interaction, ... state change.
- yopE -| CDC42; RHOA; RHOG; RAC1/RAC2/RAC3
- RHOG -> the complex of DOCK1 + ELMO1/ELMO2
- the complex of DOCK1 + ELMO1/ELMO2 -> RAC1/RAC2/RAC3
- RAC1/RAC2/RAC3 -> PIP5K; WASL; BAIAP2
- PIP5K -> 1-Phosphatidyl-D-myo-inositol 4,5-bisphosphate
- WASL -> ACTR2 group (ACTR2, ACTR3, ARPC5, ARPC4, ARPC3, ARPC1A_B, ARPC2)
- ACTR2 group -> ACTB_G1
- BAIAP2 -> WASF2
- WASF2 -> ACTR2 group
- CDC42 -> WAS
- WAS -> ACTR2 group
- RHOA -> ROCK1/ROCK2
- yopT -| RAC1/RAC2/RAC3; RHOA; RHOG
- ypkA -| RAC1/RAC2/RAC3
- ARF6 -> PIP5K
- yeeJ -> the complex of ITGB1 + ITGA4/ITGA5
- the complex of ITGB1 + ITGA4/ITGA5 -> SRC; PTK2/PTK2B
- the complex of ITGB1 + ITGA4/ITGA5 --- FYB; SKAP2
- the complex of ITGB1 + ITGA4/ITGA5 -> RHOG (indirect effect)
- SRC -> the complex of BCAR1 + CRK; GIT2; ARHGEF7; PXN (phosphorylation)
- the complex of BCAR1 + CRK -> the complex of DOCK1 + ELMO1/ELMO2
- PXN -> ARHGEF7; GIT2; the complex of BCAR1 + CRK
- GIT2 -> CDC42
- ARHGEF7 -> CDC42
- PTK2/PTK2B -> PXN; the complex of BCAR1 + CRK; ARHGEF12/ARHGEF1/ARHGEF28 (phosphorylation)
- ARHGEF12/ARHGEF1/ARHGEF28 -> RHOA
- IGH -> FCGR2A
- FCGR2A -> RAC1/RAC2/RAC3 (indirect effect)
- WIPF -> WASL
- yadA -> FN1
- FN1 -> the complex of ITGB1 + ITGA4/ITGA5
- yopH -| PXN
- yopH -| FYB; SKAP2; PTK2/PTK2B (dephosphorylation)
- yopQ -| the complex of yopB + yopD (indirect effect)
- the complex of yopB + yopD -> NLRP3; NLRC4 (indirect effect)
- NLRC4 -> the complex of PYCARD + CASP1
- the complex of PYCARD + CASP1 -> IL18; IL1B
- NLRP3 -> the complex of PYCARD + CASP1
- ypkA -| GNAQ (phosphorylation)
- GNAQ -> ARHGEF12/ARHGEF1/ARHGEF28
- yopM -| CASP1
- yopM -> PKN1/PKN2; RPS6KA
- RPS6KA -| MEFV (phosphorylation)
- MEFV -> the complex of PYCARD + CASP1
- PKN1/PKN2 -| MEFV (phosphorylation)
- yopE -| RAC1
- RAC1 -> LIMK1
- LIMK1 -> CASP1 (indirect effect)
- yopT -| RAC1
- RHOA -> PKN1/PKN2
- the complex of IKBKB + IKBKA + IKBKG phosphorylates NFKBIA
- NFKBIA -> NFKB1/RELA (dissociation)
- NFKB1/RELA => TNF; IL6; IL1B; IL8
- Lipopolysaccharide -> TLR4
- TLR4 -> MYD88; TRIF; PIK3CA_B_D/PIK3R1_2_3
- MYD88 -> the complex of IRAK1 + IRAK4
- the complex of IRAK1 + IRAK4 -> TRAF6/TRAF2
- TRAF6/TRAF2 -> the complex of MAP3K7 + MAP3K7IP1 + MAP3K7IP2
- the complex of MAP3K7 + MAP3K7IP1 + MAP3K7IP2 -> IKBKB; MAP2K3/MAP2K6; MAP2K4/MAP2K7 (phosphorylation)
- the complex of MAP3K7 + MAP3K7IP1 + MAP3K7IP2 -> MAP2K1/MAP2K2 (indirect effect)
- MAP2K1/MAP2K2 -> ERK (phosphorylation)
- ERK -> FOS/JUN (phosphorylation)
- FOS/JUN => TNF; IL6; IL1B; IL8; IFNB
- MAP2K4/MAP2K7 -> JNK (phosphorylation)
- JNK -> FOS/JUN (phosphorylation)
- MAP2K3/MAP2K6 -> P38 (phosphorylation)
- P38 -> FOS/JUN (phosphorylation)
- PIK3CA_B_D/PIK3R1_2_3 -> Phosphatidylinositol-3,4,5-trisphosphate
- Phosphatidylinositol-3,4,5-trisphosphate -> AKT
- AKT -| GSK3B (phosphorylation)
- AKT => CCL2 (indirect effect)
- TRIF -> TBK1; MAP2K4/MAP2K7; MAP2K3/MAP2K6; MAP2K1/MAP2K2 (indirect effect)
- TBK1 -> IRF3 (indirect effect)
- IRF3 => IFNB
- yopJ -| TRAF6/TRAF2; MAP3K7IP1; MAP3K7; IKBKB; MAP2K1/MAP2K2; MAP2K3/MAP2K6; MAP2K4/MAP2K7; NFKBIA
- TRAV/TRBV --- ZAP70
- ZAP70 -> LAT; LCP2; VAV (phosphorylation)
- VAV -> NFATC1/NFATC2/NFATC3; FOS/JUN; NFKB1/RELA (indirect effect)
- NFKB1/RELA => IL2; IL10
- FOS/JUN => IL2; IL10
- NFATC1/NFATC2/NFATC3 => IL2; IL10
- LCP2 -> PLCG1
- LCP2 -> NFATC1/NFATC2/NFATC3; FOS/JUN; NFKB1/RELA (indirect effect)
- PLCG1 -> D-myo-Inositol 1,4,5-trisphosphate
- LAT -> PLCG1
- LAT -> NFATC1/NFATC2/NFATC3; FOS/JUN; NFKB1/RELA (indirect effect)
- the complex of LCK + CD4/CD8A/CD8B -> ZAP70 (phosphorylation)
- yopH -| PIK3CA_B_D/PIK3R1_2_3; LAT; LCP2; LCK (dephosphorylation)
- yopH -| VAV
- Calcium cation -> NFATC1/NFATC2/NFATC3; FOS/JUN; NFKB1/RELA (indirect effect)

Orthologs on the map:
- 1-phosphatidylinositol-4-phosphate 5-kinase (PIP5K, K00889) [EC 2.7.1.68]: human PIP5K1C, PIP5K1A, PIP5K1B; budding yeast MSS4
- phosphatidylinositol-4,5-bisphosphate 3-kinase catalytic subunit alpha/beta/delta (PIK3CA_B_D, K00922) [EC 2.7.1.153]: human PIK3CA, PIK3CB, PIK3CD, PIK3CG
- phosphatidylinositol phospholipase C, gamma-1 (PLCG1, K01116) [EC 3.1.4.11]: human PLCG1
- caspase 1 (CASP1, K01370) [EC 3.4.22.36]: human CASP1
- nuclear factor NF-kappa-B p105 subunit (NFKB1, K02580): human NFKB1
- phosphoinositide-3-kinase regulatory subunit alpha/beta/delta (PIK3R1_2_3, K02649): human P3R3URF-PIK3R3, PIK3R5, PIK3R1, PIK3R2, PIK3R3
- glycogen synthase kinase 3 beta (GSK3B, K03083) [EC 2.7.11.26]: human GSK3B
- tumor necrosis factor superfamily, member 2 (TNF, TNFA, K03156): human TNF
- TNF receptor-associated factor 2 (TRAF2, K03173) [EC 2.3.2.27]: human TRAF2
- TNF receptor-associated factor 6 (TRAF6, K03175) [EC 2.3.2.27]: human TRAF6
- mitogen-activated protein kinase kinase 1 (MAP2K1, MEK1, K04368) [EC 2.7.12.2]: human MAP2K1
- mitogen-activated protein kinase kinase 2 (MAP2K2, MEK2, K04369) [EC 2.7.12.2]: human MAP2K2
- mitogen-activated protein kinase 1/3 (ERK, MAPK1_3, K04371) [EC 2.7.11.24]: human MAPK1, MAPK3; budding yeast FUS3, KSS1
- ribosomal protein S6 kinase alpha-1/2/3/6 (RPS6KA, K04373) [EC 2.7.11.1]: human RPS6KA6, RPS6KA1, RPS6KA2, RPS6KA3
- proto-oncogene protein c-fos (FOS, K04379): human FOS
- Ras-related C3 botulinum toxin substrate 1 (RAC1, K04392): human RAC1
- cell division control protein 42 (CDC42, K04393): human CDC42; budding yeast CDC42
- TAK1-binding protein 1 (MAP3K7IP1, TAB1, K04403): human TAB1
- TAK1-binding protein 2 (MAP3K7IP2, TAB2, K04404): human TAB2
- mitogen-activated protein kinase kinase kinase 7 (MAP3K7, TAK1, K04427) [EC 2.7.11.25]: human MAP3K7
- mitogen-activated protein kinase kinase 4 (MAP2K4, MKK4, K04430) [EC 2.7.12.2]: human MAP2K4
- mitogen-activated protein kinase kinase 7 (MAP2K7, MKK7, K04431) [EC 2.7.12.2]: human MAP2K7
- mitogen-activated protein kinase kinase 3 (MAP2K3, MKK3, K04432) [EC 2.7.12.2]: human MAP2K3
- mitogen-activated protein kinase kinase 6 (MAP2K6, MKK6, K04433) [EC 2.7.12.2]: human MAP2K6
- C-crk adapter molecule crk (CRK, CRKII, K04438): human CRK, CRKL
- mitogen-activated protein kinase 8/9/10 (c-Jun N-terminal kinase) (JNK, K04440) [EC 2.7.11.24]: human MAPK8, MAPK9, MAPK10
- p38 MAP kinase (P38, K04441) [EC 2.7.11.24]: human MAPK14, MAPK11, MAPK13, MAPK12; budding yeast HOG1
- nuclear factor of activated T-cells, cytoplasmic 1 (NFATC1, NFAT2, K04446): human NFAT5, NFATC1, NFATC2, NFATC3, NFATC4
- transcription factor AP-1 (JUN, K04448): human JUN
- RAC serine/threonine-protein kinase (AKT, K04456) [EC 2.7.11.1]: human AKT3, AKT1, AKT2
- inhibitor of nuclear factor kappa-B kinase subunit alpha (IKBKA, IKKA, K04467) [EC 2.7.11.10]: human CHUK
- Ras homolog gene family, member A (RHOA, K04513): human RHOA; budding yeast RHO1
- Rho-associated protein kinase 1 (ROCK1, K04514) [EC 2.7.11.39]: human ROCK1, ROCK2
- interleukin 1 beta (IL1B, K04519): human IL1B
- guanine nucleotide-binding protein G(q) subunit alpha (GNAQ, K04634): human GNAQ
- myeloid differentiation primary response protein MyD88 (MYD88, K04729): human MYD88
- interleukin-1 receptor-associated kinase 1 (IRAK1, K04730) [EC 2.7.11.1]: human IRAK1
- interleukin-1 receptor-associated kinase 4 (IRAK4, K04733) [EC 2.7.11.1]: human IRAK4
- NF-kappa-B inhibitor alpha (NFKBIA, K04734): human NFKBIA
- transcription factor p65 (RELA, K04735): human RELA
- interleukin 6 (IL6, K05405): human IL6
- TANK-binding kinase 1 (TBK1, K05410) [EC 2.7.11.10]: human TBK1
- interferon regulatory factor 3 (IRF3, K05411): human IRF3
- interferon beta (IFNB, K05415): human IFNB1
- interleukin 2 (IL2, K05429): human IL2
- interleukin 10 (IL10, CSIF, K05443): human IL10
- interleukin 18 (IL18, IL1F4, K05482): human IL18
- BAI1-associated protein 2 (BAIAP2, IRSP53, K05627): human BAIAP2
- actin beta/gamma 1 (ACTB_G1, K05692): human ACTB, ACTG1
- tyrosine-protein kinase Src (SRC, K05704) [EC 2.7.10.2]: human SRC
- fibronectin 1 (FN1, K05717): human FN1
- integrin beta 1 (ITGB1, CD29, K05719): human ITGB1
- focal adhesion kinase 1 (PTK2, FAK, K05725) [EC 2.7.10.2]: human PTK2
- breast cancer anti-estrogen resistance 1 (BCAR1, CAS, K05726): human BCAR1
- guanine nucleotide exchange factor VAV (VAV, K05730): human VAV3, VAV1, VAV2
- LIM domain kinase 1 (LIMK1, K05743) [EC 2.7.11.1]: human LIMK1
- Wiskott-Aldrich syndrome protein (WAS, K05747): human WAS, WASL
- WAS protein family, member 2 (WASF2, K05748): human WASF2
- actin related protein 2/3 complex, subunit 5 (ARPC5, K05754): human ARPC5, ARPC5L; budding yeast ARC15
- actin related protein 2/3 complex, subunit 4 (ARPC4, K05755): human ARPC4; budding yeast ARC19
- actin related protein 2/3 complex, subunit 3 (ARPC3, K05756): human ARPC3; budding yeast ARC18
- actin related protein 2/3 complex, subunit 1A/1B (ARPC1A_B, K05757): human ARPC1B, ARPC1A; budding yeast ARC40
- actin related protein 2/3 complex, subunit 2 (ARPC2, K05758): human ARPC2; budding yeast ARC35
- paxillin (PXN, K05760): human PXN
- toll-like receptor adapter molecule 1 (TRIF, K05842): human TICAM1
- lymphocyte cell-specific protein tyrosine kinase (LCK, K05856) [EC 2.7.10.2]: human LCK
- focal adhesion kinase 2 (PTK2B, FAK2, K05871) [EC 2.7.10.2]: human PTK2B
- serine/threonine-protein kinase N1 (PKN1, K06071) [EC 2.7.11.13]: human PKN3, PKN1, PKN2
- T-cell surface glycoprotein CD4 (CD4, K06454): human CD4
- T-cell surface glycoprotein CD8 alpha chain (CD8A, K06458): human CD8A
- T-cell surface glycoprotein CD8 beta chain (CD8B, K06459): human CD8B, CD8B2
- low affinity immunoglobulin gamma Fc receptor II-a (FCGR2A, CD32, K06472): human FCGR2A
- integrin alpha 4 (ITGA4, CD49d, K06483): human ITGA4
- integrin alpha 5 (ITGA5, CD49e, K06484): human ITGA5
- immunoglobulin heavy chain (IGH, K06856): human IGH
- inhibitor of nuclear factor kappa-B kinase subunit beta (IKBKB, IKKB, K07209) [EC 2.7.11.10]: human IKBKB
- inhibitor of nuclear factor kappa-B kinase subunit gamma (IKBKG, IKKG, K07210): human IKBKG
- tyrosine-protein kinase ZAP-70 (ZAP70, K07360) [EC 2.7.10.2]: human ZAP70
- lymphocyte cytosolic protein 2 (LCP2, K07361): human LCP2
- linker for activation of T cells family member 1 (LAT, K07362): human LAT
- Rho guanine nucleotide exchange factor 12 (ARHGEF12, LARG, K07532): human ARHGEF12
- Ras-related C3 botulinum toxin substrate 2 (RAC2, K07860): human RAC2
- Ras-related C3 botulinum toxin substrate 3 (RAC3, K07861): human RAC3
- Ras homolog gene family, member G (RHOG, K07863): human RHOG
- ADP-ribosylation factor 6 (ARF6, K07941): human ARF6; budding yeast ARF3
- YopJ protease family (yopJ, K08598)
- YopT peptidase (yopT, K08599) [EC 3.4.22.-]
- interleukin 8 (IL8, CXCL8, K10030): human CXCL8
- toll-like receptor 4 (TLR4, CD284, K10160): human TLR4
- T cell receptor alpha chain V region (TRAV, K10784)
- T-cell receptor beta chain V region (TRBV, K10785)
- Rho guanine nucleotide exchange factor 1 (ARHGEF1, K12330): human ARHGEF1
- adhesin YadA (yadA, K12341)
- engulfment and cell motility protein 1 (ELMO1, CED12, K12366): human ELMO1
- G protein-coupled receptor kinase interactor 2 (GIT2, K12487): human GIT2
- apoptosis-associated speck-like protein containing a CARD (PYCARD, ASC, K12799): human PYCARD
- NACHT, LRR and PYD domains-containing protein 3 (NLRP3, PYPAF1, K12800): human NLRP3
- pyrin (MEFV, K12803): human MEFV
- NLR family CARD domain-containing protein 4 (NLRC4, CARD12, K12805): human NLRC4
- dedicator of cytokinesis protein 1 (DOCK1, K13708): human DOCK1
- Rho guanine nucleotide exchange factor 7 (ARHGEF7, PIXB, K13710): human ARHGEF7
- adhesin/invasin (yeeJ, K13735): E. coli yeeJ
- C-C motif chemokine 2 (CCL2, MCP1, K14624): human CCL2
- actin-related protein 2 (ACTR2, ARP2, K17260): human ACTR2; budding yeast ARP2
- nuclear factor of activated T-cells, cytoplasmic 2 (NFATC2, NFAT1, K17332): human NFATC2
- nuclear factor of activated T-cells, cytoplasmic 3 (NFATC3, NFAT4, K17333): human NFATC3
- Rho-associated protein kinase 2 (ROCK2, K17388) [EC 2.7.11.39]: human ROCK2
- FYN binding protein (FYB, ADAP, K17698): human FYB1
- actin-related protein 3 (ACTR3, ARP3, K18584): human ACTR3, ACTR3B, ACTR3C; budding yeast ARP3
- engulfment and cell motility protein 2 (ELMO2, CED12A, K18985): human ELMO2
- WAS/WASL-interacting protein (WIPF, K19475): human WIPF2, WIPF3, WIPF1
- A-kinase anchor protein 28 (ARHGEF28, K21072): human ARHGEF28
- src kinase-associated phosphoprotein 2 (SKAP2, K23471): human SKAP2
- serine/threonine protein kinase YpkA (ypkA, yopO, K23472) [EC 2.7.11.1]
- outer membrane virulence protein YopE (yopE, K23473)
- tyrosine-protein phosphatase YopH (yopH, K23474) [EC 3.1.3.48]
- transloator (yopB, popB, K23475)
- transloator (yopD, popD, K23476)
- protein YopQ (yopQ, yopK, K23477)
- outer membrane protein YopM (yopM, K23478)
- neural Wiskott-Aldrich syndrome protein (WASL, K23612): human WASL; budding yeast LAS17
- serine/threonine-protein kinase N2 (PKN2, K23691) [EC 2.7.11.13]: human PKN2

Compounds:
- Calcium cation (C00076)
- Lipopolysaccharide (C00338)
- D-myo-Inositol 1,4,5-trisphosphate (C01245)
- 1-Phosphatidyl-D-myo-inositol 4,5-bisphosphate (C04637)
- Phosphatidylinositol-3,4,5-trisphosphate (C05981)

Network elements (human):
- Yersinia YopP/J to TLR2/4-NFKB signaling pathway (N00859)
- Yersinia YopP/J to TLR2/4-MAPK signaling pathway (N00862)
- Yersinia YopM to NLRP3 Inflammasome signaling pathway (N00863)
- Yersinia YopK to NLRP3 Inflammasome signaling pathway (N00864)
- Yersinia YopK to NLRC4 Inflammasome signaling pathway (N00865)
- Yersinia YopM to Pyrin Inflammasome signaling pathway (N00866)
- Yersinia YopT to ITGA/B-RhoGEF-RhoA signaling pathway (N01098)
- Yersinia YopE to RhoA signaling pathway (N01099)
- Yersinia YopE to ITGA/B-RHOG-RAC signaling pathway (N01100)
- Yersinia YopT to ITGA/B-RHOG-RAC signaling pathway (N01101)
- Yersinia YopE to ITGA/B-RHOG-RAC signaling pathway (N01102)
- Yersinia YpkA to IGG-FCGR-RAC signaling pathway (N01103)
- Yersinia YpkA to LPA-GNAQ-RhoA signaling pathway (N01105)
- Yersinia YopH to TCR-NFAT signaling pathway (N01107)
- Yersinia YopH to TCR-NFAT signaling pathway (N01108)
- Yersinia YopH to ITGA/B-FAK-RAC signaling pathway (N01109)
- Yersinia YopH to ITGA/B-FAK-RAC signaling pathway (N01110)
- Yersinia YopH to ITGA/B-FAK-RAC signaling pathway (N01111)

Diseases:
- Yersiniosis (H00298)

Related pathways:
- Bacterial secretion system (map03070)
- Focal adhesion (map04510)
- Toll-like receptor signaling pathway (map04620)
- NOD-like receptor signaling pathway (map04621)
- T cell receptor signaling pathway (map04660)
- Fc gamma R-mediated phagocytosis (map04666)
- Regulation of actin cytoskeleton (map04810)

References:
- Pha K and Navarro L. Yersinia type III effectors perturb host innate immune responses. World J Biol Chem 7:1-13 (2016) doi:10.4331/wjbc.v7.i1.1
- Pinaud L et al. Host Cell Targeting by Enteropathogenic Bacteria T3SS Effectors. Trends Microbiol 26:266-283 (2018) doi:10.1016/j.tim.2018.01.010
- Huveneers S and Danen EH. Adhesion signaling - crosstalk between integrins, Src and Rho. J Cell Sci 122:1059-69 (2009) doi:10.1242/jcs.039446
- Angot A et al. Exploitation of eukaryotic ubiquitin signaling pathways by effectors translocated by bacterial type III and type IV secretion systems. PLoS Pathog 3:e3 (2007) doi:10.1371/journal.ppat.0030003
- Bliska JB. Yop effectors of Yersinia spp. and actin rearrangements. Trends Microbiol 8:205-8 (2000) doi:10.1016/S0966-842X(00)01738-8
- Gustavsson A et al. Temporal dissection of beta1-integrin signaling indicates a role for p130Cas-Crk in filopodia formation. J Biol Chem 279:22893-901 (2004) doi:10.1074/jbc.M309693200
- Bruce-Staskal PJ et al. Cas, Fak and Pyk2 function in diverse signaling cascades to promote Yersinia uptake. J Cell Sci 115:2689-700 (2002)
- McGee K et al. A role for N-WASP in invasin-promoted internalisation. FEBS Lett 509:59-65 (2001) doi:10.1016/S0014-5793(01)03139-8
- Pizarro-Cerda J and Cossart P. Subversion of phosphoinositide metabolism by intracellular bacterial pathogens. Nat Cell Biol 6:1026-33 (2004) doi:10.1038/ncb1104-1026
- Chung LK et al. The Yersinia Virulence Factor YopM Hijacks Host Kinases to Inhibit Type III Effector-Triggered Activation of the Pyrin Inflammasome. Cell Host Microbe 20:296-306 (2016) doi:10.1016/j.chom.2016.07.018
- Schotte P et al. Targeting Rac1 by the Yersinia effector protein YopE inhibits caspase-1-mediated maturation and release of interleukin-1beta. J Biol Chem 279:25134-42 (2004) doi:10.1074/jbc.M401245200
- Orth K et al. Inhibition of the mitogen-activated protein kinase kinase superfamily by a Yersinia effector. Science 285:1920-3 (1999) doi:10.1126/science.285.5435.1920
- Zhou H et al. Yersinia virulence factor YopJ acts as a deubiquitinase to inhibit NF-kappa B activation. J Exp Med 202:1327-32 (2005) doi:10.1084/jem.20051194
- Haase R et al. Yersinia outer protein P suppresses TGF-beta-activated kinase-1 activity to impair innate immune signaling in Yersinia enterocolitica-infected cells. J Immunol 175:8209-17 (2005) doi:10.4049/jimmunol.175.12.8209
- Thiefes A et al. The Yersinia enterocolitica effector YopP inhibits host cell signalling by inactivating the protein kinase TAK1 in the IL-1 signalling pathway. EMBO Rep 7:838-44 (2006) doi:10.1038/sj.embor.7400754
- Rosadini CV et al. A Single Bacterial Immune Evasion Strategy Dismantles Both MyD88 and TRIF Signaling Pathways Downstream of TLR4. Cell Host Microbe 18:682-93 (2015) doi:10.1016/j.chom.2015.11.006
- Rolan HG et al. Identifying Yersinia YopH-targeted signal transduction pathways that impair neutrophil responses during in vivo murine infection. Cell Host Microbe 14:306-17 (2013) doi:10.1016/j.chom.2013.08.013
- Alonso A et al. Lck dephosphorylation at Tyr-394 and inhibition of T cell antigen receptor signaling by Yersinia phosphatase YopH. J Biol Chem 279:4922-8 (2004) doi:10.1074/jbc.M308978200
- PubMed ids linked to this entry: 10489373, 10785635, 11734206, 12077360, 14623872, 15044442, 15060067, 15516995, 16301742, 16339560, 16845370, 17257058, 19339545, 24034616, 26651944, 26981193, 27569559, 29477730
